# NAIDOO_LATE-WILT_INFECTED-RALSTONIA-SOLANACEARUM-BCCF401_DN

Organism: Arabidopsis thaliana
Source: PlantGSEA

Down-differentially expressed at the  late wilt stage in Arabidopsis thaliana Col 5 plants infected with Ralstonia solanacearum BCCF401 (Table S1 PubmedID:NA)

Ralstonia solanacearum, the causal agent of bacterial wilt, has been reported from Eucalyptus plantations in at least three countries in Africa. The lack of genomics resources in Eucalyptus species led us to develop and study a pathosystem between a previously characterized South African isolate and the model plant Arabidopsis thaliana. Ralstonia solanacearum BCCF401 isolated from a Eucalyptus grandis ¡Á Eucalyptus camaldulensis hybrid was shown to cause disease on A. thaliana ecotype Col-5. Arabidopsis genomics tools were exploited to investigate gene expression changes during wilt disease development, and thereby develop hypotheses that can be tested in Eucalyptus once genomics resources are available. Transcriptome analysis using 5000 A. thaliana ESTs was performed and revealed 141 genes that were differentially regulated by R. solanacearum infection (at a significance threshold of p < 0.03; Bonferroni corrected). A software tool ¡®Rank Correlation Comparer¡¯ was developed to compare expression profiles with Arabidopsis Affymetrix NASCArray data. High correlations were observed between the response of Arabidopsis plants to both Eucalyptus (BCCF401) and tomato (GMI1000) isolates of R. solanacearum, as well as to Pseudomonas syringae, Botrytis cinerea and treatment with abscisic acid. Basal defence responses in Col-5 in response to R. solanacearum were investigated by comparing the expression data following R. solanacearum infection to data after treatment with the Pathogen Associated Molecular Patterns (PAMP) flg22 and lipopolysaccharide, and the Type Three Secretion System deficient Pseudomonas syringae pv. tomato hrp? mutant. A subset of the genes which were induced by PAMPs were repressed by R. solanacearum infection, and vice versa, suggesting that these genes may be repressed or induced, respectively, by specific R. solanacearum effectors. We hypothesize that these genes represent targets of R. solanacearum effectors. The pending release of the Eucalyptus genome sequence will enable orthologues to be identified and these hypotheses to be tested in Eucalyptus trees

Genes (58):
HPL1, BME3, SBPASE, PCC1, AT2G05920, MPK3, AT14A, GAD2, AAP2, DR4, ENODL19, Hop1, CYCP4;2, AT4G16670, RBCS3B, AT4G21720, RBCS2B, RAV1, PSBP-1, AT4G11320, ROC4, FBA2, ESM1, SERK4, VSP2,
JR1, AT1G55450, IGMT5, J20, MDHAR, AT5G67290, BCA4, ERF13, AT2G42690, SGR5, LSMT-L, AT1G10150, PR5, SHD, PDE334, GASA1, RPL27, AT1G12000, CRF2, LOX2, AT3G15530, AT2G10940, FAD5, AT5G02160, AT5G52820,
RPL12-A, AT3G58760, AP1, NdhO, AT2G44210, AT3G13140, PSAD-2, TROL

Authors: Liming Lai and Xijin Ge
Collection: Literature
